Ortholog: serine/threonine kinase 10
KEGG ortholog K08837
Symbol: STK10, LOK
EC: 2.7.11.1

[Pathways]
* Progesterone-mediated oocyte maturation (map04914)

[Functional classification]
* KEGG Orthology (KO) > Brite Hierarchies > Protein families: metabolism > Protein kinases
* Enzymes > 2. Transferases > 2.7  Transferring phosphorus-containing groups > 2.7.11  Protein-serine/threonine kinases > 2.7.11.1  non-specific serine/threonine protein kinase
* Protein kinases > Serine/threonine kinases: STE group > STE20 family

[Genes in model organisms]
* Homo sapiens (human): STK10
* Mus musculus (house mouse): Stk10
* Rattus norvegicus (rat): Stk10
* Danio rerio (zebrafish): stk10

[References]
* Kuramochi S et al. Molecular cloning of the human gene STK10 encoding lymphocyte-oriented kinase, and comparative chromosomal mapping of the human, mouse, and rat homologues. Immunogenetics 49:369-75 (1999) PMID:10199912
